Enzyme: curcumin synthase
EC 2.3.1.217
Class: Transferases > Acyltransferases > Transferring groups other than aminoacyl groups
Systematic name: feruloyl-CoA:feruloylacetyl-CoA feruloyltransferase (curcumin-forming)
Also called: CURS; CURS1 (gene name); CURS2 (gene name); CURS3 (gene name)

## Reaction
- feruloyl-CoA + feruloylacetyl-CoA + H2O = 2 CoA + curcumin + CO2

## Reactions in KEGG
- p-Coumaroyl-diketide-CoA + Feruloyl-CoA + H2O <=> Demethoxycurcumin + 2 CoA + CO2 (R08808)
- Feruloyl-diketide-CoA + Feruloyl-CoA + H2O <=> Curcumin + 2 CoA + CO2 (R08810)

## Substrates
- feruloyl-CoA; feruloylacetyl-CoA; H2O

## Products
- CoA; curcumin; CO2

## Pathways
- Stilbenoid, diarylheptanoid and gingerol biosynthesis (map00945)
- Biosynthesis of secondary metabolites (map01110)

## Comment
- A polyketide synthase from the plant Curcuma longa (turmeric). Three isoforms exist, CURS1, CURS2 and CURS3. While CURS1 and CURS2 prefer feruloyl-CoA as a starter substrate, CURS3 can accept 4-coumaroyl-CoA equally well [2] (see EC 2.3.1.219, demethoxycurcumin synthase).

## Orthologs
- curcumin synthase (CURS1_2, K13234)
- curcumin/demethoxycurcumin synthase (CURS3, K17211)

## History
- EC 2.3.1.217 created 2013

## References
- Katsuyama Y et al. Curcuminoid biosynthesis by two type III polyketide synthases in the herb Curcuma longa. J Biol Chem 284:11160-70 (2009) PMID:19258320
- Katsuyama Y et al. Identification and characterization of multiple curcumin synthases from the herb Curcuma longa. FEBS Lett 583:2799-803 (2009) PMID:19622354
- Katsuyama Y et al. Structural and biochemical elucidation of mechanism for decarboxylative condensation of beta-keto acid by curcumin synthase. J Biol Chem 286:6659-68 (2011) PMID:21148316
